BEGAIN: innate immunity interactions
Curated in InnateDB. Organism: Homo sapiens.

- BEGAIN interacts with RBL1 (physical association). pull down, epithelial cell, embryonic kidney cell line, PMID 16189514; affinity chromatography technology, PMID 16189514